L-ascorbate biosynthesis II (plants, L-gulose pathway) (MetaCyc pathway; reactions matched in BKMS-react)

1. GDP-alpha-D-mannose = GDP-beta-L-gulose
   enzyme: GDP-mannose 3,5-epimerase (EC 5.1.3.18) [Arabidopsis thaliana At5g28840]
   note: natural substrates
   ids: KEGG R07672; MetaCyc RXN-7771; BRENDA BR53090
2. L-gulono-1,4-lactone + oxidized c-type cytochrome = L-ascorbate + reduced c-type cytochrome + H+
   enzyme:  (EC 1.3.2.M1)
   note: natural substrates, generic, protein
   ids: MetaCyc RXN-14395
3. GDP-beta-L-gulose + phosphate = H+ + beta-L-gulose 1-phosphate + GDP
   enzyme:  (EC 2.7.7)
   note: natural substrates
   ids: MetaCyc RXN4FS-8
4. beta-L-gulose 1-phosphate + H2O = L-gulopyranose + phosphate
   enzyme:  (EC 3.1.3)
   note: natural substrates
   ids: MetaCyc RXN4FS-9
5. L-gulopyranose + NAD+ = L-gulono-1,4-lactone + NADH + H+
   enzyme:  (EC 1.1.1)
   note: natural substrates
   ids: MetaCyc RXN4FS-10
Gene names in square brackets are Swiss-Prot proteins with that EC number.